Pathway figure: Intracellular trafficking pathways of TLR4 and TRAM
Paper: TLR4 and CD14 trafficking and its influence on LPS-induced pro-inflammatory signaling. Anna Ciesielska, et al. Cell Mol Life Sci. 2021;78(4):1233-1261. PMC7904555, F2
Candidate Homo sapiens genes, from OCR of the figure and alias matching: TLR4, ARF6, GMFG, LYST, VPS33B

Caption: Intracellular trafficking pathways of TLR4 and TRAM. In unstimulated cells, TLR4 is present in the plasma membrane, Golgi apparatus and the ERC, whereas its adaptor protein TRAM is located in the ensosomes, the plasma membrane and Golgi apparatus. (I) After activation by LPS, TLR4 is internalized and translocates to Rab5- and EEA1-positive early endosomes where it interacts with TRAM and TRIF and initiates the TRIF-dependent signaling. (II) The association of TRAM with TLR4 and the activation of the TRIF-dependent pathway is sustained during maturation of early endosomes to Rab7a- or Rab7b-positive late endosomes. In late endosomes TMED7 and TAG disrupt the TRIF—TRAM interaction and facilitate termination of the signaling. (III) In early endosomes, Hrs and ESCRT recognize ubiquitinated TLR4 and sort it for degradation in late endosomes/MVB and lysosomes. (IV) TLR4 degradation and signaling can be regulated by proteins involved in the functioning of the endo-lysosomal compartment, like Lyst, GMFG, Rab7a and Rab7b, and Vps33B. (V) Upon stimulation with LPS, the intracellular TLR4 originally associated with the Golgi apparatus is transported via Rab10-positive endosomes to the plasma membrane. (VI) The intracellular pool of TLR4 derived from the ERC can trigger the TRIF-dependent signaling at the phagosome membrane. Both TLR4 and TRAM are transported to the phagosome membrane with a contribution from Rab11. (VII) Possible intracellular transport of TRAM in Rab11-positive vesicles to the early endosomes. It is unknown whether the well-established protein trafficking pathway from the early endosomes to the Golgi apparatus (dashed gray arrow) can be used by TLR4
